Reaction: arsenate [side 1] + 4 H(+) [side 2] + 2 Cu(+) [side 2] = 2 Cu(2+) [side 2] + arsenous acid [side 1] + H2O [side 1]
Mass and charge balanced. Transport between compartments.
Compounds:
- arsenate (MNXM1137656; chebi:48597), HAsO4, charge -2, SMILES [H]O[As](=O)([O-])[O-]
- H(+) (MNXM1; mnx:PROTON), H, charge 1, SMILES [H+]
- Cu(+) (MNXM734750; chebi:49552), Cu, charge 1, SMILES [Cu+]
- Cu(2+) (MNXM731166; chebi:29036), Cu, charge 2, SMILES [Cu+2]
- arsenous acid (MNXM739275; chebi:49900), H3AsO3, charge 0, SMILES [H]O[As](O[H])O[H]
- H2O (WATER; mnx:WATER), H2O, charge 0, SMILES [H]O[H]

The same reaction in each source database:
- MetaCyc: 2 a reduced azurin [inside] + 4 H+ [outside] + arsenate [outside] <= 2 an oxidized azurin [inside] + arsenous acid [outside] + H2O [outside]

Names: arsenate reductase (azurin)
EC numbers: 1.20.9.1 (arsenate reductase (azurin))
Source identifiers: MetaCyc 1.20.98.1-RXN
MetaNetX MNXR114967
